Slco1b2 mouse PMID:24755470
GO-CAM causal activity model. Organism: Mus musculus.

Activities in causal order:
1. activity of Slco1b2 [PMID 24755470]
   is causally upstream of or within step 2 (import into cell) [PMID 24755470]
2. import into cell
   input: paclitaxel [PMID 24755470]
   occurs in: liver [PMID 24755470]
3. activity of Slco1b2 [PMID 24755470]
   is causally upstream of or within step 4 (xenobiotic transport) [PMID 24755470]
4. xenobiotic transport
   input: paclitaxel [PMID 24755470]
   Paclitaxel and docetaxel
5. activity of Slco1b2 [PMID 24755470]
   is causally upstream of or within step 6 (xenobiotic export from cell) [PMID 24755470]
6. xenobiotic export from cell
   input: paclitaxel [PMID 24755470]
   occurs in: liver [PMID 24755470]
Other statements:
- Slco1b2
- molecular_function
- paclitaxel
- xenobiotic transport

Gene products: Slco1b2